Interferon‐stimulated gene products as regulators of central carbon metabolism
Interferon‐stimulated gene products as regulators of central carbon metabolism. Kourosh H. Ebrahimi, et al. FEBS J. 2021 Jun;288(12):3715-3726. PMC8359365, F1

Central carbon metabolism and viral infection. (a) Central carbon metabolism (glycolysis, pentose phosphate pathway and TCA cycle) converts sugars to the building blocks of DNA and RNA, proteins and lipids. Additionally, it generates energy in the form of ATP and redox cofactors NAD+/NADH and NADP+/NADPH. Abbreviations: LDs, lipid droplets; G6P, glucose 6‐phosphate; F6P, fructose 6‐phosphate; FBP, fructose 1,6‐biphosphate; G3P, glyceraldehyde 3‐phosphate; DHAP, dihydroxyacetone phosphate; 1,3‐BPG, 1,3‐biphosphoglycerate; 3PG, 3‐phosphoglycerate; 2PG, 2‐phosphoglycerate; PEP, phosphoenolpyruvate; 2‐OG, 2‐oxoglutarate. (b) A systems engineering analogy describing function of the protein products of ISGs as (1) direct effectors of viral replication and (2) in the remodelling of central carbon metabolism to support broad‐spectrum immune response. The cell is like a factory and central carbon metabolism is the process 1. If an infectious agent enters the factory, the first response of the control room would be to use some of the available products and energy (process 2) to either directly inhibit viral replication (path 1) or to inhibit the production process (path 2). The outcomes of path 2 will be (i) reduction in formation of products and energy to limit access of pathogen to these resources and (ii) support of process 3, which restricts replication of the infectious agent.
